A compound

Properties:
- Formula: C17H29N4O8P2S
- Exact mass: 511.1181
- Mol weight: 511.45

Reactions:
- (S)-3-Methyl-2-oxopentanoic acid + Thiamin diphosphate <=> this compound + CO2 (R07603, EC 1.2.4.4)
- this compound + Enzyme N6-(lipoyl)lysine <=> [Dihydrolipoyllysine-residue (2-methylpropanoyl)transferase] S-(2-methylbutanoyl)dihydrolipoyllysine + Thiamin diphosphate (R07604, EC 1.2.4.4)

Pathways:
- Valine, leucine and isoleucine degradation (map00280)
- Lipoic acid metabolism (map00785)

Name of this compound: 2-Methyl-1-hydroxybutyl-ThPP
KEGG compound C15978
Also called: 2-Methyl-1-hydroxybutyl-TPP

Cross-references:
- PubChem: 47205291
- ChEBI: 80223
- J-GLOBAL: J2.799.847J
